Organism: Homo sapiens

Ligands in cell-cell communication lists:
- CLCF1 (Cardiotrophin-like cytokine factor 1): listed by Qiao 2014

Receptor: BRD8
Protein name: Bromodomain-containing protein 8